fadD6 (Medium/long-chain-fatty-acid--CoA ligase FadD6, O05307), Mycobacterium tuberculosis H37Rv

Lipid metabolism enzyme curated in SwissLipids (SLP:000000977). Curated reactions: 17.

- CoA + hexanoate + ATP => diphosphate + AMP + hexanoyl-CoA [RHEA:43741]
- dodecanoate + ATP + CoA => dodecanoyl-CoA + diphosphate + AMP [RHEA:33624]
- CoA + ATP + hexadecanoate => hexadecanoyl-CoA + diphosphate + AMP [RHEA:30752]
- 12-methyltridecanoate + ATP + CoA => 12-methyltridecanoyl-CoA + AMP + diphosphate [RHEA:44209]
- ATP + 12-methyloctadecanoate + CoA => AMP + 12-methyloctadecanoyl-CoA + diphosphate [RHEA:44201]
- ATP + 3-methylundecanoate + CoA => 3-methylundecanoyl-CoA + diphosphate + AMP [RHEA:44197]
- ATP + CoA + 2-methylhexadecanoate => 2-methylhexadecanoyl-CoA + AMP + diphosphate [RHEA:44193]
- 16-hydroxyhexadecanoate + CoA + ATP => AMP + diphosphate + 16-hydroxyhexadecanoyl-CoA [RHEA:44225]
- ATP + CoA + 15-hydroxypentadecanoate => diphosphate + 15-hydroxypentadecanoyl-CoA + AMP [RHEA:44221]
- CoA + ATP + 12-hydroxyoctadecanoate => 12-hydroxyoctadecanoyl-CoA + diphosphate + AMP [RHEA:44217]
- ATP + 3-hydroxytetradecanoate + CoA => diphosphate + 3-hydroxytetradecanoyl-CoA + AMP [RHEA:44213]
- 2-hydroxypalmitate + CoA + ATP => 2-hydroxyhexadecanoyl-CoA + diphosphate + AMP [RHEA:44205]
- CoA + ATP + octadecanoate => AMP + octadecanoyl-CoA + diphosphate [RHEA:33616]
- ATP + CoA + tetradecanoate => AMP + diphosphate + tetradecanoyl-CoA [RHEA:33620]
- decanoate + ATP + CoA => decanoyl-CoA + diphosphate + AMP [RHEA:33628]
- ATP + CoA + 9-decenoate => diphosphate + 9-decenoyl-CoA + AMP [RHEA:44229]
- ATP + (9Z)-octadecenoate + CoA => (9Z)-octadecenoyl-CoA + diphosphate + AMP [RHEA:33608]